Organism: Bos taurus
Type: enzyme
General function: Amino acid transport and metabolism

Associated metabolites:
Pyridoxal 5'-phosphate

Pathways:
Sphingolipid Metabolism (SMP0087244)

Protein: SGPL1 protein (gene SGPL1, UniProt A5D788, BMDBP01375)